Display of genes with high expression in CT embryos
Transcriptional reprogramming of gene expression in bovine somatic cell chromatin transfer embryos. Nelida Rodriguez-Osorio, et al. BMC Genomics. 2009;10:190-190. PMC2695822, F10

Display of genes with high expression in CT embryos. Data modelling of genes with higher expression in CT embryos compared to IVF embryos. The top networks in the pathway include cellular morphology, cellular development, cell signalling and metabolism.

Possible Homo sapiens genes, matched automatically to the figure's text: NTS, GH1, MTCH2, PALLD, TP53
